IL-7 signaling pathway
Danio rerio pathway, WikiPathways WP1346
This pathway was inferred from Homo sapiens pathway WP205(r21111)] with a 65% conversion rate.
Classified as: interleukin-7 signaling pathway

How the pathway is wired:
- IL7R -- IL7R
- IL7R leads to IL2RG
- IL7R -- jak1
- IL2RG leads to JAK3
- JAK3 leads to IRS2
- JAK3 leads to STAT5A
- jak1 leads to IL7R
- jak1 leads to LOC559281 (irs1)
- jak1 leads to stat1a
- LOC559281 (irs1) leads to LOC557176 (pik3r1)
- D leads to rb1
- D leads to gsk3b (gsk3ba)
- stat3 leads to STAT5A
- LOC563639 (shc1) leads to grb2 (grb2b)
- grb2 (grb2b) leads to SOS1
- grb2 (grb2b) leads to cbl
- SOS1 leads to HRAS (hrasa)
- HRAS (hrasa) leads to raf1 (raf1a)
- raf1 (raf1a) leads to map2k1
- raf1 (raf1a) leads to zgc:172250 (map2k2b)
- map2k1 leads to mapk3
- zgc:172250 (map2k2b) leads to mapk1
- cblb leads to LOC557176 (pik3r1)
- cblb leads to LOC563639 (shc1)
- D leads to zgc:162280 (ccnd2a)
- irf11 (irf1b) leads to STAT5A
- MCL1 leads to BCL2L11

Members (38): bcl2l11, irf1b, shc1, stam, ccna2, fynb, lyn, stat1a, stat5a, LOC792354, cdk4, cblb, hrasa, ccnd2a, sos1, jak1, foxo1a, map2k2b, ptk2bb, map2k1, il7r, cbl, pik3r1, raf1a, cdk2, blk, badb, stat3, mapk1, jak3, irs1, mapk3, rb1, gsk3ba, grb2b, stat5b, foxo3b, stam2

Diagram labels: Accession Number: NetPath 19; Receptor; Ligand; Molecule in the pathway; Proteins in a complex interaction; Enzyme complex; Molecular association; (Protein-protein interaction); Reaction through unknown mechanisms/molecules; Autophosphorylation; Acetylation; Deacetylation; Glycosylation; Methylation; Demethylation; Palmitoylation; Phosphorylation; Dephosphorylation; Proteolytic cleavage; Sumoylation; Desumoylation; Ubiquitination; Deubiquitination; Activation; Inhibition; Recruitment; Control; Translocation; Cytoplasm; Endosome; Extracellular; Golgi apparatus; Mitochondrion; Nucleus; Plasma membrane